Multiple signaling pathways regulate the expression and activity of Sox9 during chondrogenesis
A pathway to bone: signaling molecules and transcription factors involved in chondrocyte development and maturation. Elena Kozhemyakina, et al. Development. 2015 Mar 1;142(5):817-831. PMC4352987, F3

Multiple signaling pathways regulate the expression and activity of Sox9 during chondrogenesis. Signals that are known to activate Sox9 expression or activity are shown in green The signals that inhibit Sox9 expression are shown in red. Sox9 and some of its downstream targets are indicated in black. See text for details. BMP, bone morphogenetic protein; Col2a1, collagen, type II, α1; FGF, fibroblast growth factor; PKA, protein kinase A; Shh, sonic hedgehog; TGFβ, transforming growth factor β.

Candidate Homo sapiens genes, from OCR of the figure and alias matching: HIF1A, SHH, SOX9, GATA6, GATA4, GATA5, SOX5, NKX3-2, SOX6, COL2A1
